PSMA7: pathway-derived functional interactions
Reactome functional interaction network. Organism: Homo sapiens.

- PSMA7 acts on [catalysis] AMER1, ANAPC1, ANAPC10, ANAPC11, ANAPC15, ANAPC16, ANAPC2, ANAPC4, ANAPC5, ANAPC7, APC, APOBEC3G, AURKA, AURKB, AXIN1, AXIN2, BIRC2, BIRC3, BTRC, BUB1B, BUB3, CCDC22, CCND1, CCNE1, CCNE2, CD4, CD40, CD40LG, CDC16, CDC20, CDC23, CDC25A, CDC26, CDC27, CDC6, CDK1, CDK2, CDKN1A, CDKN1B, CFTR, CKS1B, COMMD1, COP1, CRY1, CRY2, CSNK1A1, CTNNB1, CUL1, CUL2, CUL3, CUL5, DVL1, DVL2, DVL3, EGLN1, EGLN3, ELOB, ELOC, EPAS1, FBXL7, FBXO5, FZR1, GLI1, GLI2, GLI3, GMNN, GSK3B, GTSE1, HECW1, HIF1A, HIF3A, HIVEP3, HNRNPD, ITCH, KLHL12, LIMD1, LTA, LTB, LTBR, MAD2L1, MAP3K14, MAPK6, NF1, NFE2L2, NFKB1, NFKB2, NFKBIA, NFKBIB, NFKBIE, NOTCH4, NUMB, OAZ1, OAZ2, OAZ3, ODC1, ORC1, PAK2, PER1, PER2, PLK1, PRICKLE1, PTEN, PTTG1, RB1, RBX1, REL, RELA, RELB, RNF146, ROBO3, RPS27A, RUNX2, RUNX3, SHH, SKP1, SKP2, SMURF2, SPOP, SPRED1, SUFU, TNF, TNFRSF11A, TNFRSF12A, TNFRSF13C, TNFRSF1B, TNFSF11, TNFSF12, TNFSF13B, TNFSF14, TNKS, TNKS2, TP53, TP73, TRAF2, TRAF3, UBA52, UBB, UBC, UBE2C, UBE2D1, UBE2E1, UBE2S, UBXN7, VHL, WWP1, ZSWIM8.
- PSMA7 is acted on by [expression control] TAF1.
- PSMA7 is functionally linked, without direction, to [same complex, shared input] ADRM1, NEDD8, NUB1, POMP, PSMA1, PSMA2, PSMA3, PSMA4, PSMA5, PSMA6, PSMA8, PSMB1, PSMB10, PSMB11, PSMB2, PSMB3, PSMB4, PSMB5, PSMB6, PSMB7, PSMB8, PSMB9, PSMC1, PSMC2, PSMC3, PSMC4, PSMC5, PSMC6, PSMD1, PSMD11, PSMD12, PSMD13, PSMD14, PSMD2, PSMD3, PSMD6, PSMD7, PSMD8, PSME1, PSME2, PSME3, PSME4, PSMF1, PSMG1, PSMG2, PSMG3, PSMG4, RIPPLY2, SEM1, TBX6, UBD, UCHL5, USP14.
- PSMA7 is functionally linked, without direction, to [shared input] PAAF1, PSMD10, PSMD4, PSMD5.